# VANGL2
Organism: Homo sapiens

Complexes listed under this subunit:
VANGL2 x6 [PDB; PDB:9jk7, PDB:9jka]
SYNJ2BP x2, VANGL2 x2 [PDB; PDB:7r2t, PDB:7r2m]